(3R)-3-hydroxyacyl-[acyl-carrier-protein]:NADP+ oxidoreductase
KEGG reaction R02767

Equation
(3R)-3-Hydroxyacyl-[acyl-carrier protein] + NADP+ <=> 3-Oxoacyl-[acyl-carrier protein] + NADPH + H+

Compounds
NADPH (C00005, C21H30N7O17P3)
NADP+ (C00006, C21H29N7O17P3)
H+ (C00080, H)
3-Oxoacyl-[acyl-carrier protein] (C00685, C3H2O2SR2)
(3R)-3-Hydroxyacyl-[acyl-carrier protein] (C01271, C3H4O2SR2)

Pathways
Fatty acid biosynthesis (map00061)
Metabolic pathways (map01100)

Enzymes
3-oxoacyl-[acyl-carrier-protein] reductase (EC 1.1.1.100)
(EC 1.1.1.-)

Orthologs
3-oxoacyl-[acyl-carrier protein] reductase (fabG, OAR1, K00059): budding yeast OAR1; Arabidopsis AT1G24360, AT3G03980, AT3G04000, AT4G13180, AT5G18210; E. coli fabG
carbonyl reductase 4 / 3-oxoacyl-[acyl-carrier protein] reductase beta subunit (CBR4, K11539): human CBR4

Comment
Reaction class
RC00001  C00005_C00006
RC00103  C00685_C01271

Cross-references
RHEA: 17400
